tris(chloroethyl)phosphate
Homo sapiens, Comparative Toxicogenomics Database, MeSH C031324

Tris(chloroethyl)phosphate results in increased expression of mRNA:
- CYP11A1, CYP11B2, CYP19A1, HSD3B2 (PMID 22446829)
- C5AR1, EBI3, P2RX7 (PMID 29143341)
- SIRT1 (PMID 26378621)

Tris(chloroethyl)phosphate results in decreased expression of protein:
- FOXO3, SIRT3, SOD2 (PMID 30090360)
- IL6R, RELA, TP53 (PMID 28886428)
- PPARA, PPARG (PMID 30966736)

Tris(chloroethyl)phosphate results in decreased expression of mRNA:
- C7, HPX (PMID 29143341)
- SULT1E1, SULT2A1 (PMID 22446829)
- CPT1A (PMID 30966736)
- SIRT3 (PMID 30090360)

Tris(chloroethyl)phosphate results in increased expression of protein:
- CDKN1A, RB1 (PMID 28886428)
- SIRT1 (PMID 26378621)

Tris(chloroethyl)phosphate results in decreased activity of protein:
- ESR1 (PMID 24844797)

Tris(chloroethyl)phosphate results in decreased secretion of protein:
- IL6 (PMID 28886428)

Tris(chloroethyl)phosphate results in increased expression of protein modified form:
- RB1 (PMID 28886428)

Tris(chloroethyl)phosphate results in decreased expression of protein modified form:
- RELA (PMID 28886428)

Tris(chloroethyl)phosphate binds to gene:
- TP53 (PMID 25510514)

Interactions in context:
- tris(chloroethyl)phosphate results in decreased expression of and results in decreased phosphorylation of AKT1 protein (PMID 26378621)
- tris(chloroethyl)phosphate binds to and results in decreased activity of AR protein (PMID 23398518)
- [tris(chloroethyl)phosphate co-treated with CGB3 protein] results in decreased expression of CYP11A1 mRNA (PMID 26049154)
- [tris(chloroethyl)phosphate co-treated with CGB3 protein] results in decreased expression of HSD3B1 mRNA (PMID 26049154)
- tris(chloroethyl)phosphate inhibits the reaction [CGB3 protein results in increased expression of CYP17A1 mRNA] (PMID 26049154)
- tris(chloroethyl)phosphate inhibits the reaction [CGB3 protein results in increased expression of HSD17B13 mRNA] (PMID 26049154)
- tris(chloroethyl)phosphate inhibits the reaction [CGB3 protein results in increased secretion of Testosterone] (PMID 26049154)
- [IMOL S-140 co-treated with triphenyl phosphate co-treated with tris(chloroethyl)phosphate co-treated with diphenylcresyl phosphate co-treated with tert-butylphenyl diphenyl phosphate co-treated with tri-xylenyl phosphate] results in increased expression of CYP11A1 mRNA (PMID 38603619)
- [IMOL S-140 co-treated with triphenyl phosphate co-treated with tris(chloroethyl)phosphate co-treated with diphenylcresyl phosphate co-treated with tert-butylphenyl diphenyl phosphate co-treated with tri-xylenyl phosphate] results in increased expression of CYP19A1 mRNA (PMID 38603619)
- tris(chloroethyl)phosphate results in decreased expression of and results in decreased phosphorylation of MTOR protein (PMID 26378621)
- [IMOL S-140 co-treated with triphenyl phosphate co-treated with tris(chloroethyl)phosphate co-treated with diphenylcresyl phosphate co-treated with tert-butylphenyl diphenyl phosphate co-treated with tri-xylenyl phosphate] inhibits the reaction [Bucladesine results in increased expression of STAR mRNA] (PMID 38603619)
- [IMOL S-140 co-treated with triphenyl phosphate co-treated with tris(chloroethyl)phosphate co-treated with diphenylcresyl phosphate co-treated with tert-butylphenyl diphenyl phosphate co-treated with tri-xylenyl phosphate] results in increased expression of STAR mRNA (PMID 38603619)

Effects on cell and tissue processes:
- tris(chloroethyl)phosphate results in increased aerobic respiration, in Hep G2 Cells (PMID 30966736)
- tris(chloroethyl)phosphate affects ATP metabolic process, in Hep G2 Cells (PMID 30966736)
- [tris(chloroethyl)phosphate affects ATP metabolic process] which results in decreased abundance of Adenosine Triphosphate, in Hep G2 Cells (PMID 30966736)
- tris(chloroethyl)phosphate results in increased cell death, in Hep G2 Cells (PMID 26378621)
- tris(chloroethyl)phosphate results in increased cell death, in Fetus, Hepatocytes, Cell Line (PMID 26378621)
- 6-chloro-2,3,4,9-tetrahydro-1H-carbazole-1-carboxamide promotes the reaction [tris(chloroethyl)phosphate results in decreased cell population proliferation], in Fetus, Hepatocytes, Cell Line (PMID 26378621)
- 6-chloro-2,3,4,9-tetrahydro-1H-carbazole-1-carboxamide promotes the reaction [tris(chloroethyl)phosphate results in decreased cell population proliferation], in Hep G2 Cells (PMID 26378621)
- tris(chloroethyl)phosphate results in decreased cell population proliferation, in Fetus, Hepatocytes, Cell Line (PMID 26378621)
- tris(chloroethyl)phosphate results in decreased cell population proliferation, in Hep G2 Cells (PMID 26378621)
- tris(chloroethyl)phosphate results in decreased cellular metabolic process, in Leukocytes, Mononuclear (PMID 29945461)
- [IMOL S-140 co-treated with triphenyl phosphate co-treated with tris(chloroethyl)phosphate co-treated with diphenylcresyl phosphate co-treated with tert-butylphenyl diphenyl phosphate co-treated with tri-xylenyl phosphate] results in increased lipid droplet formation, in Granulosa Cells, Cell Line, Tumor, Lipid Droplets (PMID 38603619)
- [IMOL S-140 co-treated with triphenyl phosphate co-treated with tris(chloroethyl)phosphate co-treated with diphenylcresyl phosphate co-treated with tert-butylphenyl diphenyl phosphate co-treated with tri-xylenyl phosphate] results in decreased lysosome, in Granulosa Cells, Cell Line, Tumor, Lysosomes (PMID 38603619)
- tris(chloroethyl)phosphate results in decreased mitochondrial genome maintenance, in Hepatocytes, Cell Line (PMID 30090360)
- tris(chloroethyl)phosphate results in increased necrotic cell death, in Leukocytes, Mononuclear (PMID 29945461)
- tris(chloroethyl)phosphate results in increased negative regulation of ATP biosynthetic process, in Hepatocytes, Cell Line (PMID 30090360)
- tris(chloroethyl)phosphate results in increased negative regulation of cell population proliferation, in Hepatocytes, Cell Line (PMID 30090360)
- tris(chloroethyl)phosphate results in increased negative regulation of cell population proliferation, in Liver, Cell Line (PMID 28886428)
- tris(chloroethyl)phosphate results in increased negative regulation of G2/M transition of mitotic cell cycle, in Hepatocytes, Cell Line (PMID 30090360)
- tris(chloroethyl)phosphate results in increased negative regulation of mitochondrial membrane potential, in Hepatocytes, Cell Line, Mitochondria (PMID 30090360)
- tris(chloroethyl)phosphate results in increased negative regulation of p38MAPK cascade, in Liver, Cell Line (PMID 28886428)
- tris(chloroethyl)phosphate inhibits the reaction [Estradiol results in increased positive regulation of cell population proliferation], in MCF-7 Cells (PMID 26979758)
- tris(chloroethyl)phosphate results in increased positive regulation of cellular senescence, in Liver, Cell Line (PMID 28886428)
- tris(chloroethyl)phosphate results in increased positive regulation of cytolysis, in Liver, Cell Line (PMID 28886428)
- tris(chloroethyl)phosphate results in increased positive regulation of cytosolic calcium ion concentration, in Hepatocytes, Cell Line (PMID 30090360)
- [[IMOL S-140 co-treated with triphenyl phosphate co-treated with tris(chloroethyl)phosphate co-treated with diphenylcresyl phosphate co-treated with tert-butylphenyl diphenyl phosphate co-treated with tri-xylenyl phosphate] results in increased positive regulation of estradiol secretion] which results in increased secretion of Estradiol, in Granulosa Cells, Cell Line, Tumor, Lipid Droplets (PMID 38603619)
- tris(chloroethyl)phosphate inhibits the reaction [Estradiol results in increased positive regulation of intracellular estrogen receptor signaling pathway], in MCF-7 Cells (PMID 26979758)
- [[IMOL S-140 co-treated with triphenyl phosphate co-treated with tris(chloroethyl)phosphate co-treated with diphenylcresyl phosphate co-treated with tert-butylphenyl diphenyl phosphate co-treated with tri-xylenyl phosphate] results in increased positive regulation of progesterone secretion] which results in increased secretion of Progesterone, in Granulosa Cells, Cell Line, Tumor, Lipid Droplets (PMID 38603619)
- tris(chloroethyl)phosphate results in increased positive regulation of reactive oxygen species biosynthetic process, in Hepatocytes, Cell Line, Mitochondria (PMID 30090360)
- tris(chloroethyl)phosphate results in increased reactive oxygen species biosynthetic process, in Fetus, Hepatocytes, Cell Line (PMID 26378621)
- tris(chloroethyl)phosphate results in increased reactive oxygen species biosynthetic process, in Hep G2 Cells (PMID 26378621)
- tris(chloroethyl)phosphate results in decreased triglyceride homeostasis, in Hep G2 Cells (PMID 30966736)
- [tris(chloroethyl)phosphate results in decreased triglyceride homeostasis] which results in increased abundance of Triglycerides, in Hep G2 Cells (PMID 30966736)
